MAPK Signaling PathwayGenes in the pathway are colored based on their expression in TN tumors
Frequency of MicroRNA Response Elements Identifies Pathologically Relevant Signaling Pathways in Triple-Negative Breast Cancer. Asha A. Nair, et al. iScience. 2020 Jun 26;23(6):101249. PMC7322352, F4

MAPK Signaling PathwayGenes in the pathway are colored based on their expression in TN tumors. Oncogenes NFKB and AKT are activated in this pathway. See also and .

Automatic matches of the figure's words to Homo sapiens gene names (unchecked): GRB2, SRF, RAF1, NF1, FLNA, TNF, TRADD, TRAF2, MAX, FAS, DAXX, CD14, ECSIT, NLK
